Organism: Brucella melitensis biotype 2 (strain ATCC 23457)

Sub-pathway: GMP from XMP (L-Gln route)
Step 1 of 1: GMP synthase [glutamine-hydrolyzing], gene guaA (BMEA_B0360), UniProt C0RKS9, EC 6.3.5.2
  XMP + L-glutamine + ATP + H2O = GMP + L-glutamate + AMP + diphosphate + 2 H(+) [RHEA:11680]
  Function: Catalyzes the synthesis of GMP from XMP.
  Evidence for the pathway: by sequence model

Pathway: GMP biosynthesis (purine metabolism) in Brucella melitensis biotype 2 (strain ATCC 23457).
